Volasertib (USAN)
KEGG drug D10182

[Properties]
  Formula: C34H50N8O3
  Exact mass: 618.4006
  Mol weight: 618.81

[Efficacy]
  Antineoplastic, Polo-like kinase inhibitor

[Targets]
  PLK1

[Pathways of the targets]
  Cell cycle (hsa04110)

[Classification]
  Target-based classification of drugs > Protein kinases > Serine/threonine kinases > Other > PLK1

[Comment]
  Chemical structure group: DG01417

[Cross-references]
  CAS: 755038-65-4
  PubChem: 135626900
  ChEBI: 231358
  PDB-CCD: IBI[PDBj]
  LigandBox: D10182
